# MT1-MMP-claudin-1 complex

Organism: Homo sapiens

## Subunits
Claudin-1 (CLDN1, UniProt O95832). Plays a major role in tight junction-specific obliteration of the intercellular space, through calcium- independent cell-adhesion activity. Acts as a co- receptor for HCV entry into hepatic cells
Matrix metalloproteinase-14 (MMP14, UniProt P50281), EC 3.4.24.80. Seems to specifically activate progelatinase A. May thus trigger invasion by tumor cells by activating progelatinase A on the tumor cell surface